Organism: Homo sapiens

Complexes listed under this subunit:
1. KANK1, [this subunit] [PDB, hu.MAP; PDB:5ybu]
2. KANK2 x2, [this subunit] x2 [PDB, hu.MAP3; PDB:5ybv]
3. [this subunit] x2 [PDB; PDB:7klj, PDB:5d3a, PDB:5nfd]
4. HT_DM_Cluster432: KIF21B, KANK1, KANK4, KANK2, KANK3, [this subunit] [Compleat; PMID 22036573]

Subunit: KIF21A